MNXR111849: R08296

Reaction: monoethylglycinexylidide (MNXM4044) = glycinexylidide (MNXM7398)
Not balanced or not checked.

The same reaction in each source database:
- KEGG R08296: Monoethylglycinexylidide <=> Glycinexylidide
- ModelSEED rxn11824 (R08296): Monoethylglycinexylidide = GX
